Target: SIGLEC8
Organism: Homo sapiens
Identifier: Q9NYZ4
Protein name: Sialic acid-binding Ig-like lectin 8

Regulation collected from pathway and interaction resources:
SIGLEC8 (Sialic acid-binding Ig-like lectin 8) acts on SIGLEC8 [Cellinker, HINT; PMID 32822567, 36711084]
CD6 (T-cell differentiation antigen CD6) acts on SIGLEC8 [Cellinker; PMID 32589946]
IL4R (Interleukin-4 receptor subunit alpha) acts on SIGLEC8 [Cellinker; PMID 32589946]
MXRA5 (Matrix-remodeling-associated protein 5) acts on SIGLEC8 [Cellinker, Wojtowicz2020; PMID 32822567]
NCR1 (Natural cytotoxicity triggering receptor 1) acts on SIGLEC8 [Cellinker; PMID 32589946]
NRXN2 (Neurexin-2) acts on SIGLEC8 [Cellinker; PMID 32589946]
NRXN2 (Neurexin-2-beta) acts on SIGLEC8 [Cellinker; PMID 32589946]
NTNG1 (Netrin-G1) acts on SIGLEC8 [Cellinker; PMID 32589946]
NTRK3 (NT-3 growth factor receptor) acts on SIGLEC8 [Cellinker; PMID 32589946]
PTPRO (Receptor-type tyrosine-protein phosphatase O) acts on SIGLEC8 [Cellinker; PMID 32589946]
SIGLEC7 (Sialic acid-binding Ig-like lectin 7) acts on SIGLEC8 [Cellinker, Wojtowicz2020; PMID 32822567]
TREML4 (Trem-like transcript 4 protein) acts on SIGLEC8 [Cellinker; PMID 32589946]
Signalling regulators without a cited paper, each activates SIGLEC8: IL5 [Wang]
OLIG2 (Oligodendrocyte transcription factor 2) induces transcription of SIGLEC8 [Pavlidis2021; PMID 27154355]

Intercellular roles and location: adhesion, cell adhesion, cell surface, extracellular, plasma membrane, plasma membrane transmembrane, transmembrane, transmembrane predicted